# References for The Glycan-binding Protein (SusD) Family (TC 8.A.46)

Bakolitsa, C., Q. Xu, C.L. Rife, P. Abdubek, T. Astakhova, H.L. Axelrod, D. Carlton, C. Chen, H.J. Chiu, T. Clayton, D. Das, M.C. Deller, L. Duan, K. Ellrott, C.L. Farr, J. Feuerhelm, J.C. Grant, A. Grzechnik, G.W. Han, L. Jaroszewski, K.K. Jin, H.E. Klock, M.W. Knuth, P. Kozbial, S.S. Krishna, A. Kumar, W.W. Lam, D. Marciano, D. McMullan, M.D. Miller, A.T. Morse, E. Nigoghossian, A. Nopakun, L. Okach, C. Puckett, R. Reyes, H.J. Tien, C.B. Trame, H. van den Bedem, D. Weekes, K.O. Hodgson, J. Wooley, M.A. Elsliger, A.M. Deacon, A. Godzik, S.A. Lesley, and I.A. Wilson. (2010). Structure of BT_3984, a member of the SusD/RagB family of nutrient-binding molecules. Acta Crystallogr Sect F Struct Biol Cryst Commun 66: 1274-1280.
Cho, K.H. and A.A. Salyers. (2001). Biochemical analysis of interactions between outer membrane proteins that contribute to starch utilization by Bacteroides thetaiotaomicron. J. Bacteriol. 183: 7224-7230.
Curtis, M.A., S.A. Hanley, and J. Aduse-Opoku. (1999). The rag locus of Porphyromonas gingivalis: a novel pathogenicity island. J Periodontal Res 34: 400-405.
Goulas, T., I.G. Ferrer, J.A. Hutcherson, B.A. Potempa, J. Potempa, D.A. Scott, and F.X. Gomis-Rüth. (2015). Structure of RagB, a major immunodominant outer-membrane surface receptor antigen of Porphyromonas gingivalis. Mol Oral Microbiol. [Epub: Ahead of Print]
Koropatkin, N., E.C. Martens, J.I. Gordon, and T.J. Smith. (2009). Structure of a SusD homologue, BT1043, involved in mucin O-glycan utilization in a prominent human gut symbiont. Biochemistry 48: 1532-1542.
Phansopa C., Roy S., Rafferty JB., Douglas CW., Pandhal J., Wright PC., Kelly DJ. and Stafford GP. (2014). Structural and functional characterization of NanU, a novel high-affinity sialic acid-inducible binding protein of oral and gut-dwelling Bacteroidetes species. Biochem J. 458(3):499-511.
Reeves, A.R., G.R. Wang, and A.A. Salyers. (1997). Characterization of four outer membrane proteins that play a role in utilization of starch by Bacteroides thetaiotaomicron. J. Bacteriol. 179: 643-649.
Shipman, J.A., J.E. Berleman, and A.A. Salyers. (2000). Characterization of four outer membrane proteins involved in binding starch to the cell surface of Bacteroides thetaiotaomicron. J. Bacteriol. 182: 5365-5372.